TNFRSF9 (tumor necrosis factor receptor superfamily, member 9)
Signalling relations curated in SPIKE. Organism: Homo sapiens.

Upstream: TNFSF9 activates (+) TNFRSF9 by physical interaction [Dimberg 2006, PMID 16596186]
Interacts with: TRAF1 (IP) [PMID 16713569]; TRAF2 (IP) [PMID 16713569]